MNXR102903: Phospholipid: diacylglycerol acyltransferase (18:1(11Z))

Reaction: 1,2-Diacyl-sn-glycerol (1-hexadecanoyl,2-(11Z)-octadecenoyl, 16:0/18:1(11Z)) + 1-hexadecanoyl,2-(11Z)-octadecenoyl-sn-glycerol 3-phosphate = Triacylglycerol (16:0/18:1(11Z)/18:1(11Z)) + 1-hexadecanoyl-sn-glycero-3-phosphate
Not balanced or not checked.
Compounds:
- 1,2-Diacyl-sn-glycerol (1-hexadecanoyl,2-(11Z)-octadecenoyl, 16:0/18:1(11Z)) (MNXM145578; biggM:12dgr16018111Z)
- 1-hexadecanoyl,2-(11Z)-octadecenoyl-sn-glycerol 3-phosphate (MNXM145834; biggM:pa16018111Z)
- Triacylglycerol (16:0/18:1(11Z)/18:1(11Z)) (MNXM728749; biggM:tag16018111Z18111Z)
- 1-hexadecanoyl-sn-glycero-3-phosphate (MNXM732965; chebi:57518), C19H37O7P, charge -2, SMILES CCCCCCCCCCCCCCCC(=O)OC[C@@H](O)COP(=O)([O-])[O-]

The same reaction in each source database:
- BiGG PLDAGAT16018111Z18111Z1 (Phospholipid: diacylglycerol acyltransferase (18:1(11Z))): 1-hexadecanoyl-sn-glycerol 3-phosphate + Triacylglycerol (16:0/18:1(11Z)/18:1(11Z)) = 1,2-Diacyl-sn-glycerol (1-hexadecanoyl,2-(11Z)-octadecenoyl, 16:0/18:1(11Z)) + 1-hexadecanoyl,2-(11Z)-octadecenoyl-sn-glycerol 3-phosphate
